Organism: Yersinia enterocolitica serotype O:8 / biotype 1B (strain NCTC 13174 / 8081)

Member: Lipoprotein signal peptidase, gene lspA (YE0617), UniProt A1JJE2, EC 3.4.23.36
  Release of signal peptides from bacterial membrane prolipoproteins. Hydrolyzes -Xaa-Yaa-Zaa-|-(S,diacylglyceryl)Cys-, in which Xaa is hydrophobic (preferably Leu), and Yaa (Ala or Ser) and Zaa (Gly or Ala) have small, neutral side chains.
  Location: Cell inner membrane; Multi-pass membrane protein
  Function: This protein specifically catalyzes the removal of signal peptides from prolipoproteins.
  Evidence for the pathway: by sequence model

Pathway: lipoprotein biosynthesis (signal peptide cleavage) (protein modification) in Yersinia enterocolitica serotype O:8 / biotype 1B (strain NCTC 13174 / 8081).
